Pathway figure: Pathway economy in cyclization of 1,n-enynes
Paper: PMC12580996
